Molecular hydrogen regulates the expression of miR-9, miR-21 and miR-199 in LPS-activated retinal microglia cells
Molecular hydrogen regulates the expression of miR-9, miR-21 and miR-199 in LPS-activated retinal microglia cells. Guo-Dan Liu, et al. Int J Ophthalmol. 2013;6(3):280-285. PMC3693006, Figure 4

. Regulation of the LPS-activated inflammatory signaling pathway by molecular hydrogen.

Candidate Homo sapiens genes, from OCR of the figure and alias matching: TLR4, MYD88, TRAF6, PDCD4, TIRAP, MAL
